One subsystem of OptFlux repository model iTZ479, a genome-scale metabolic model of Thermotoga maritima MSB8: 14 reactions and 11 genes.

reaction | equation | compartment | EC | gene rule | PMID
adenosylhomocysteinase | S-Adenosyl-L-homocysteine + H2O <=> Adenosine + L-Homocysteine | cytoplasm | - | TM_0172 | -
methionine synthase | 5-Methyltetrahydrofolate + L-Homocysteine => H+ + L-Methionine + 5,6,7,8-Tetrahydrofolate | cytoplasm | 2.1.1.13 | TM_0268 or TM_0269 | -
methionine adenosyltransferase | ATP + H2O + L-Methionine => S-Adenosyl-L-methionine + Phosphate + Diphosphate | cytoplasm | 2.5.1.6 | TM_1658 | -
adenosylmethionine decarboxylase | S-Adenosyl-L-methionine + H+ => S-Adenosylmethioninamine + CO2 | cytoplasm | 4.1.1.50 | TM_0655 | -
5-methyltetrahydropteroyltriglutamate-homocysteine S-methyltransferase | 5-Methyltetrahydropteroyltri-L-glutamate + L-Homocysteine => L-Methionine + Tetrahydropteroyltri-L-glutamate | cytoplasm | - | TM_1286 | -
S-adenosylhomocysteine nucleosidase reversible | S-Adenosyl-L-homocysteine + H2O <=> Adenine + S-Ribosyl-L-homocysteine | cytoplasm | 3.2.2.9 | TM_1129 | -
homoserine O-trans-acetylase | Acetyl-CoA + L-Homoserine => O-Acetyl-L-homoserine + CoA | cytoplasm | 2.3.1.31 | TM_0881 | -
O-acetylhomoserine (thiol)-lyase | O-Acetyl-L-homoserine + Hydrogen sulfide => Acetate + H+ + L-Homocysteine | cytoplasm | 2.5.1.49 | TM_0882 | -
metb1 (rev) | O-Acetyl-L-homoserine + L-Cysteine => Acetate + L-Cystathionine + H+ | cytoplasm | - | TM_1270 | -
methylthioadenosine nucleosidase | 5-Methylthioadenosine + H2O => 5-Methylthio-D-ribose + Adenine | cytoplasm | 3.2.2.16, 3.2.2.9 | TM_1129 | -
5-methylthioribose-1-phosphate isomerase irreversible | 5-Methylthio-5-deoxy-D-ribose 1-phosphate => 5-Methylthio-5-deoxy-D-ribulose 1-phosphate | cytoplasm | - | TM_0911 | -
O-succinylhomoserine lyase (L-cysteine) | L-Cysteine + O-Succinyl-L-homoserine => L-Cystathionine + H+ + Succinate | cytoplasm | 2.5.1.48 | TM_1270 or TM_0882 | -
O-succinylhomoserine lyase (elimination), reversible | H2O + O-Succinyl-L-homoserine <=> 2-Oxobutanoate + H+ + Ammonium + Succinate | cytoplasm | 2.5.1.48, 4.2.99.9, 4.3.1 | TM_1270 | -
O-succinylhomoserine lyase (H2S) | Hydrogen sulfide + O-Succinyl-L-homoserine => H+ + L-Homocysteine + Succinate | cytoplasm | 2.5.1.-, 2.5.1.48 | TM_1270 | -

Genes: TM_0655, TM_0172, TM_1129, TM_0882, TM_0881, TM_1658, TM_1270, TM_0268, TM_0269, TM_1286, TM_0911

Subsystem: Methionine Metabolism